Regulator: SH2B3
Type: protein
Organism: Homo sapiens
Identifier: Q9UQQ2
Protein name: SH2B adapter protein 3

Targets:
SH2B3 down-regulates the activity of JAK2 by binding. PMID 18618018
SH2B3 represses the expression of BCL2L1 by transcriptional regulation (indirect). PMID 22101255